EC 3.4.25.1: proteasome endopeptidase complex (BRENDA) (part 6 of 8)
Reaction: cleavage of peptide bonds with very broad specificity
pI in Drosophila melanogaster: 4.7-4.8 (subunit p54, theoretically determined by GENETYX-MAC 8.0) [Hölzl 2000]; 4.93 (subunit p110, theoretically determined by GENETYX-MAC 8.0) [Hölzl 2000]; 5.12 (subunit p37A, theoretically determined by GENETYX-MAC 8.0) [Hölzl 2000]; 5.18 (subunit p39A, theoretically determined by GENETYX-MAC 8.0) [Hölzl 2000]; 5.2 (subunit p50, theoretically determined by GENETYX-MAC 8.0) [Hölzl 2000]; 5.22 (subunit p48A, theoretically determined by GENETYX-MAC 8.0) [Hölzl 2000]; 5.48 (subunit p97, theoretically determined by GENETYX-MAC 8.0) [Hölzl 2000]; 5.49 (subunit p55, theoretically determined by GENETYX-MAC 8.0) [Hölzl 2000]; 5.66-6.17 (subunit p42B, theoretically determined by GENETYX-MAC 8.0) [Hölzl 2000]; 5.74 (subunit p37B, theoretically determined by GENETYX-MAC 8.0) [Hölzl 2000]; 5.75 (subunit p48B, theoretically determined by GENETYX-MAC 8.0) [Hölzl 2000]; 5.8 (subunit p30, theoretically determined by GENETYX-MAC 8.0) [Hölzl 2000]; 6.06 (subunit p42A, theoretically determined by GENETYX-MAC 8.0) [Hölzl 2000]; 6.17 (subunit P56, theoretically determined by GENETYX-MAC 8.0) [Hölzl 2000]; 8.44 (subunit p42D, theoretically determined by GENETYX-MAC 8.0) [Hölzl 2000]; 8.51 (subunit p42C, theoretically determined by GENETYX-MAC 8.0) [Hölzl 2000]; 8.9 (subunit p39B, theoretically determined by GENETYX-MAC 8.0) [Hölzl 2000]; 9.04 (subunit P58, theoretically determined by GENETYX-MAC 8.0) [Hölzl 2000]
Cloning in Drosophila melanogaster: expressed in Saccharomyces cerevisiae [Mueller 2006]
Names used in Drosophila melanogaster: 26S proteasome [Hölzl 2000, Adam 2004]; Pros26.4 (member of the AAA-ATPase subunits of the proteasome 19S regulatory particle) [Mueller 2006]; proteasome 19S [Mueller 2006]

Protein in Thermoplasma acidophilum: studied in [Goldberg 1995a, Peters 1994, Zwickl 1992a, Dahlmann 1992, Goldberg 1995b, Iqbal 1995, Stock 1996, Hilt 1994, Dahlmann 1989, Kwak 1991, Rivett 1993, Coux 1996, Gerards 1998, Groll 2004, Kim 2011]; psmA (P25156), psmB (P28061) (subunits alpha and beta) [Campbell 2015]; psmB (P28061), psmA (P25156) (P28061: proteasome subunit beta, P25156: proteasome subunit alpha) [Zwickl 1992b]
Reaction and mechanism in Thermoplasma acidophilum: cleavage of peptide bonds with very broad specificity (mechanism) [Goldberg 1995b, Iqbal 1995, Coux 1996]
Natural substrates and products in Thermoplasma acidophilum: ubiquitinylated proteins -> ? (individual substrates unknown) [Hilt 1994]
Substrates and products in Thermoplasma acidophilum: succinyl-Leu-Leu-Val-Tyr-7-amido-4-methylcoumarin + H2O -> ? [Dahlmann 1992, Dahlmann 1989]; Ala-Ala-Phe-7-amido-4-methylcoumarin + H2O -> ? [Dahlmann 1989]; Glu-Gly-Gly-7-amido-4-methylcoumarin + H2O -> ? [Dahlmann 1989]; succinyl-Ala-Ala-Phe-7-amido-4-methylcoumarin + H2O -> ? [Dahlmann 1989]
Cofactors in Thermoplasma acidophilum: ATP (dependent on) [Kim 2011]
Metals and ions in Thermoplasma acidophilum: Ca2+ (stimulates chymotrypsin-like activity) [Dahlmann 1992]; Mg2+ (stimulates chymotrypsin-like activity) [Dahlmann 1992]; Ca2+ [Dahlmann 1989]
Inhibitors (-) in Thermoplasma acidophilum: 3,4-dichloroisocoumarin [Dahlmann 1992]; benzyloxycarbonyl-Ala-Ala-Phe-CH2Cl [Dahlmann 1992]; benzyloxycarbonyl-Leu-Leu-CH2Cl [Dahlmann 1992]; diisopropylfluorophosphate [Dahlmann 1992, Dahlmann 1989]; EDTA [Dahlmann 1989]; EGTA [Dahlmann 1989]; phenylmethylsulfonyl fluoride [Dahlmann 1989]; acetyl-Leu-Leu-norleucinal (competitive) [Groll 2004]
Function in Thermoplasma acidophilum: structures of the 26S proteasome, e.g. the 19S subunits of 26S proteasome, including proteasomal ATPases, ubiquitin receptors, deubiquitinating enzymes and subunits that contain PCI domain, or the molecular structures of the barrel-shaped 20S protease core particle, 20S CP, detailed overview [Kim 2011]; physiological function (the 26S proteasome plays an essential role in the process of ATP-dependent protein degradation. The 26S proteasome is also involved in many non-proteolytic cellular activities, which are often mediated by subunits in its 19S regulatory complex. Unlike the entire 26S proteasome, the 20S CP performs a relative simple protease function and is biochemically very stable) [Kim 2011]
Subunits in Thermoplasma acidophilum: alpha, beta x * 27000 + x * 25000, SDS-PAGE [Zwickl 1992a]; polymer [Coux 1996]; polymer (alpha, beta, 14 * 24000 + 14 * 22000, SDS-PAGE, alpha7,beta7,beta7,alpha7 in the 20S proteasome) [Gerards 1998]; three-dimensional structures of the 26S proteasome, e.g. the 19S subunits of 26S proteasome, including proteasomal ATPases, ubiquitin receptors, deubiquitinating enzymes and subunits that contain PCI domain, or the molecular structures of the barrel-shaped 20S protease core particle, detailed overview. Simple assembly process of the 20S proteasome. The 20S proteasome shows a hollow barrel-shaped structure with C2 symmetry composed of four stacked rings: two inner beta rings and two outer alpha rings. The archaeal alpha and beta rings are each composed of seven identical subunits, thus the archaeal 20S CP has true D7-symmetry [Kim 2011]; heterotetradecamer (x-ray crystallography) [Campbell 2015]; oligomer (14 * alpha + 14 * beta, the similarity of the derived amino acid sequences of 233 (alpha subunit) and 211 (beta subunit) residues, respectively, indicates that they arose from a common ancestral gene. The alpha-subunits have regulatory and targeting functions, while the beta-subunits carry the active sites) [Zwickl 1992b]
Molecular weight in Thermoplasma acidophilum: 25000 Da (alpha, beta x * 27000 + x * 25000, SDS-PAGE) [Zwickl 1992a]; 27000 Da (alpha, beta x * 27000 + x * 25000, SDS-PAGE) [Zwickl 1992a]; 22000 Da (alpha, beta, 14 * 24000 + 14 * 22000, SDS-PAGE, alpha7,beta7,beta7,alpha7 in the 20S proteasome) [Gerards 1998]; 24000 Da (alpha, beta, 14 * 24000 + 14 * 22000, SDS-PAGE, alpha7,beta7,beta7,alpha7 in the 20S proteasome) [Gerards 1998]; 700000 Da (gel filtration) [Campbell 2015]
pH optimum in Thermoplasma acidophilum: 8.5 [Dahlmann 1992]
Temperature optimum in Thermoplasma acidophilum: 90 °C [Dahlmann 1992]
Crystal structure in Thermoplasma acidophilum: crystal structure of the enzyme in complex with the competitive inhibitor acetyl-Leu-Leu-norleucinal [Groll 2004]; purified 20S protease core, X-ray diffraction structure determination and analysis [Kim 2011]; single particle cryo-electron microscoppy [Campbell 2015]
Cloning in Thermoplasma acidophilum: expression in Escherichia coli [Iqbal 1995]; expressed in Escherichia coli [Campbell 2015]; the similarity of the derived amino acid sequences of 233 (alpha subunit) and 211 (beta subunit) residues, respectively, indicates that they arose from a common ancestral gene. The alpha-subunits have regulatory and targeting functions, while the beta-subunits carry the active sites [Zwickl 1992b]
Names used in Thermoplasma acidophilum: 20S CP [Kim 2011]; 20S protease core [Kim 2011]; 20 S proteasome [Campbell 2015]; T20S [Campbell 2015]; multicatalytic proteinase [Zwickl 1992b]

Protein in Methanosarcina thermophila: studied in [Maupin-Furlow 1998, Ma 2015]
Reaction and mechanism in Methanosarcina thermophila: cleavage of peptide bonds with very broad specificity (chymotrypsin-like activity and peptidylglutamyl peptide hydrolase activity) [Maupin-Furlow 1998]
Substrates and products in Methanosarcina thermophila: Ala-Ala-Phe-7-amido-4-methylcoumarin + H2O -> ? [Maupin-Furlow 1998]; Ala-Phe-Lys-7-amido-4-methylcoumarin + H2O -> ? [Maupin-Furlow 1998]; benzoyl-Phe-Val-Arg-7-amido-4-methylcoumarin + H2O -> ? [Maupin-Furlow 1998]; benzyloxycarbonyl-Leu-Leu-Glu-beta-naphthylamide + H2O -> ? [Maupin-Furlow 1998]; Gly-Gly-Arg-7-amido-4-methylcoumarin + H2O -> ? [Maupin-Furlow 1998]; Ile-Ile-Trp-7-amido-4-methylcoumarin + H2O -> ? [Maupin-Furlow 1998]; Leu-Leu-Val-Tyr-7-amido-4-methylcoumarin + H2O -> ? [Maupin-Furlow 1998]; Pro-Phe-Arg-7-amido-4-methylcoumarin + H2O -> ? [Maupin-Furlow 1998]; succinyl-Ala-Ala-Phe-7-amido-4-methylcoumarin + H2O -> ? [Maupin-Furlow 1998]; succinyl-Ile-Ile-Trp-7-amido-4-methylcoumarin + H2O -> ? [Maupin-Furlow 1998]; succinyl-Leu-Leu-Val-Tyr-7-amido-4-methylcoumarin + H2O -> ? [Maupin-Furlow 1998]; t-butyloxycarbonyl-Phe-Ser-Arg-7-amido-4-methylcoumarin + H2O -> ? [Maupin-Furlow 1998]; Tyr-Val-Ala-Asp-7-amido-4-methylcoumarin + H2O -> ? [Maupin-Furlow 1998]
Metals and ions in Methanosarcina thermophila: Ca2+ (stimulates chymotrypsin-like activity) [Maupin-Furlow 1998]; Cl- (stimulates chymotrypsin-like activity) [Maupin-Furlow 1998]; K+ (stimulates chymotrypsin-like activity) [Maupin-Furlow 1998]; Mg2+ (stimulates chymotrypsin-like activity) [Maupin-Furlow 1998]; Mn2+ (stimulates chymotrypsin-like activity) [Maupin-Furlow 1998]; Zn2+ (stimulates chymotrypsin-like activity) [Maupin-Furlow 1998]
Activators (+) in Methanosarcina thermophila: SDS (stimulates chymotrypsin-like activity) [Maupin-Furlow 1998]
Inhibitors (-) in Methanosarcina thermophila: Ca2+ (inhibits peptidylglutamyl peptide hydrolase activity) [Maupin-Furlow 1998]; Cl- (inhibits peptidylglutamyl peptide hydrolase activity) [Maupin-Furlow 1998]; K+ (inhibits peptidylglutamyl peptide hydrolase activity) [Maupin-Furlow 1998]; Mg2+ (inhibits peptidylglutamyl peptide hydrolase activity) [Maupin-Furlow 1998]; Mn2+ (inhibits peptidylglutamyl peptide hydrolase activity) [Maupin-Furlow 1998]; SDS (inhibits peptidylglutamyl peptide hydrolase activity) [Maupin-Furlow 1998]; Zn2+ (inhibits peptidylglutamyl peptide hydrolase activity) [Maupin-Furlow 1998]
Specific activity in Methanosarcina thermophila: 0.0013 µmol/min/mg (substrate succinyl-Ala-Ala-Phe-7-amido-4-methylcoumarin) [Maupin-Furlow 1998]; 0.0091 µmol/min/mg (substrate carbobenzoxy-Leu-Leu-Glu-beta-naphthylamide) [Maupin-Furlow 1998]
Subunits in Methanosarcina thermophila: polymer (alpha, beta, 14 * 24000 + 14 * 22000, SDS-PAGE, alpha7,beta7,beta7,alpha7 in the 20S proteasome) [Maupin-Furlow 1998]; heterooctacosamer (14 * 27400 + 14 * 21800, surface induced dissociation mass spectrometry) [Ma 2015]
Molecular weight in Methanosarcina thermophila: 22000 Da (alpha, beta, 14 * 24000 + 14 * 22000, SDS-PAGE, alpha7,beta7,beta7,alpha7 in the 20S proteasome) [Maupin-Furlow 1998]; 24000 Da (alpha, beta, 14 * 24000 + 14 * 22000, SDS-PAGE, alpha7,beta7,beta7,alpha7 in the 20S proteasome) [Maupin-Furlow 1998]; 654000 Da (gel filtration) [Maupin-Furlow 1998]; 21800 Da (14 * 27400 + 14 * 21800, surface induced dissociation mass spectrometry) [Ma 2015]; 27400 Da (14 * 27400 + 14 * 21800, surface induced dissociation mass spectrometry) [Ma 2015]; 690000 Da (surface induced dissociation mass spectrometry) [Ma 2015]
pH optimum in Methanosarcina thermophila: 7.8 (chymotrypsin-like activity) [Maupin-Furlow 1998]
Cloning in Methanosarcina thermophila: expression in Escherichia coli [Maupin-Furlow 1998]
Names used in Methanosarcina thermophila: 20S proteasome [Ma 2015]

Protein in Arabidopsis thaliana: studied in [Yang 2004, Huang 2006, Joo 2008, Book 2010]; ecotype Col-0 [Yu 2015]
Natural substrates and products in Arabidopsis thaliana: several other proteins associate with the Arabidopsis thaliana proteasome, including the PBAC2 assembly chaperonin, the associated DSS1/Sem1/RPN15 protein, the deubiquitylating enzyme UBP16, and the alternative activator PA200, genetic analysis of PA200 in Arabidopsis, overview [Book 2010]
Substrates and products in Arabidopsis thaliana: succinyl-Leu-Leu-Val-Tyr-7-amido-4-methylcoumarin + H2O -> ? [Yang 2004]; 1-aminocyclopropane-1-carboxylic acid synthase 6 + H2O -> ? (phosphorylation of 1-aminocyclopropane-1-carboxylic acid synthase 6 introduces negative charges to the C-terminus of ACS6, which reduces the turnover of 1-aminocyclopropane-1-carboxylic acid synthase 6 by the 26S proteasome degradation machinery) [Joo 2008]; Boc-Leu-Arg-Arg-7-amido-4-methylcoumarin + H2O -> Boc-Leu-Arg-Arg + 7-amino-4-methylcoumarin (trypsin-like activity) [Book 2010]; succinyl-Leu-Leu-Val-Tyr-7-amido-4-methylcoumarin + H2O -> succinyl-Leu-Leu-Val-Tyr + 7-amino-4-methylcoumarin [Book 2010]
Metals and ions in Arabidopsis thaliana: Mg2+ (required) [Book 2010]
Inhibitors (-) in Arabidopsis thaliana: epoxomicin [Yang 2004]; lactacystin [Yang 2004]; MG115 [Yang 2004]; MG132 [Yang 2004]; MG132 (0.05 mM) [Joo 2008]; MG132 (CP inhibitor) [Book 2010]
Function in Arabidopsis thaliana: activity and subunit composition of the 26 S proteasomes in plants, detailed overview. The 26 S proteasome is composed of two subparticles, the 20 S core protease that compartmentalizes the protease active sites and the 19 S regulatory particle that recognizes and translocates appropriate substrates into the core protease lumen for breakdown. A diverse and highly dynamic population of proteasomes is assembled in plants, which may expand the target specificity and functions of intracellular proteolysis, overview [Book 2010]; malfunction (T-DNA insertion mutation in RPN1a results in increased trichome branches on main stem, and trichome number on rosette leaves and the main stem compared with the wild type plant) [Yu 2015]; physiological function (the RPN1a subunit of the 26S proteasome is involved in trichome's branching in Arabidopsis thaliana through the giberellin and cytokinin signaling pathways) [Yu 2015]
Expression in Arabidopsis thaliana: down-regulated (the mRNA expression level of subunit RPN1a is significantly repressed by gibberellin and cytokinin treatment) [Yu 2015]
Localisation in Arabidopsis thaliana: cytoplasm [Yu 2015]; nucleus [Yu 2015]
Source tissue in Arabidopsis thaliana: seedling [Yang 2004, Joo 2008, Book 2010, Yu 2015]; leaf (proteolytic function of the 26S holoenzyme is involved in leaf polarity formation) [Huang 2006]; trichome [Yu 2015]
Post-translational modification in Arabidopsis thaliana: a number of core and regulatory particle subunits undergo one or more posttranslational modifications, including partial proteolytic cleavage, acetylation, and ubiquitylation, mass spectrometric analysis of the complex, overview [Book 2010]
Variants in Arabidopsis thaliana: identification of pag1-1, pa200-1-6, and T (transfer)-DNA insertion mutants in the Arabidopsis thaliana ecotype Col-0 in a T-DNA library, expression of HA-, Myc-, or FLAG-tagged PAG1 derivatives, gene At2g27020 or UniProt ID O23715. The PAG1-FLAG protein successfully integrated into the 26 S proteasome complex without perturbing CP/RP assembly or the phenotype [Book 2010]
Subunits in Arabidopsis thaliana: AE3 encodes the 26S proteasome lid subunit RPN8a that plays a role in specifying leaf adaxial identity [Huang 2006]; the 26 S proteasome is composed of two subparticles, the 20S core protease that compartmentalizes the protease active sites and the 19S regulatory particle that recognizes and translocates appropriate substrates into the core protease lumen for breakdown. The 2.5-MDa core protease-regulatory particle complex is actually a heterogeneous set of particles assembled with paralogous pairs for most subunits, mass spectrometric analysis of the complex, overview [Book 2010]
pH optimum in Arabidopsis thaliana: 7.5 (assay at) [Book 2010]
Temperature optimum in Arabidopsis thaliana: 25 °C (assay at) [Book 2010]
Cloning in Arabidopsis thaliana: 26S proteasome subunits phylogenetic analysis [Book 2010]
Purification in Arabidopsis thaliana: development of a method to purtify the 26S proteasome intact from whole Arabidopsis seedlings [Yang 2004]; development of an affinity method to rapidly purify intact epitope-tagged 26S proteasomes using mutant homozygous PAG1-FLAG pag1-1 line [Book 2010]
Application in Arabidopsis thaliana: synthesis (the incorporation of parus subunits into Arabidopsis holoprotease raises the intriguing possibility that plants synthesize multiple 26S proteasome types with unique properties and/or target specificities) [Yang 2004]
Names used in Arabidopsis thaliana: 26S proteasome [Yang 2004, Huang 2006, Joo 2008]; 206 proteasome (the 26S proteasome is composed of the 20S and the 19S complex) [Yu 2015]

Protein in Oryctolagus cuniculus: studied in [Hilt 1994, Wojcikiewicz 2003, Milacic 2006, Zhang 2010]
Natural substrates and products in Oryctolagus cuniculus: ubiquitinylated proteins -> ? (individual substrates unknown) [Hilt 1994]; proteasomes are the primary sites for protein degradation in mammalian cells. Each proteasome particle contains two chymotrypsin-like, two trypsin-like, and two caspase-like proteolytic sites [Wojcikiewicz 2003]
Substrates and products in Oryctolagus cuniculus: acetyl-Ala-Pro-norleucine-Leu-Leu-7-amido-4-methylcoumarin + H2O -> acetyl-Ala-Pro-norleucine-Leu-Leu + 7-amino-4-methylcoumarin [Wojcikiewicz 2003]; acetyl-GPLD-7-amido-4-methylcoumarin + H2O -> acetyl-GPLD + 7-amino-4-methylcoumarin [Wojcikiewicz 2003]; acetyl-GPLE-7-amido-4-methylcoumarin + H2O -> acetyl-GPLE + 7-amino-4-methylcoumarin [Wojcikiewicz 2003]; acetyl-GPLL-7-amido-4-methylcoumarin + H2O -> acetyl-GPLL + 7-amino-4-methylcoumarin [Wojcikiewicz 2003]; acetyl-norleucine-Leu-Pro-norleucine-Leu-YVAD-7-amido-4-methylcoumarin + H2O -> acetyl-norleucine-Leu-Pro-norleucine-Leu-YVAD + 7-amino-4-methylcoumarin [Wojcikiewicz 2003]; acetyl-YVAD-7-amido-4-methylcoumarin + H2O -> acetyl-YVAD + 7-amino-4-methylcoumarin [Wojcikiewicz 2003]; proteasomes are the primary sites for protein degradation in mammalian cells. Each proteasome particle contains two chymotrypsin-like, two trypsin-like, and two caspase-like proteolytic sites. Caspase-like sites cleave after aspartates better than after glutamates [Wojcikiewicz 2003]; succinyl-Leu-Leu-Val-Tyr-7-amido-4-methylcoumarin + H2O -> ? [Milacic 2006]; N-succinyl-LLVY-7-amido-4-methylcoumarin + H2O -> N-succinyl-LLVY + 7-amino-4-methylcoumarin (chymotrypsin-like proteasome activity) [Zhang 2010]
Activators (+) in Oryctolagus cuniculus: occupancy of the caspase-like sites stimulates the trypsin-like activity of the proteasomes [Wojcikiewicz 2003]
Inhibitors (-) in Oryctolagus cuniculus: acetyl-Ala-Pro-norleucine-Leu-Asp-aldehyde (99% inhibition of hydrolysis of acetyl-norleucine-Leu-Pro-norleucine-Leu-Asp-7-amido-4-methylcoumarin, complete inhibition of hydrolysis of acetyl-norleucine-GPLD-7-amido-4-methylcoumarin, 95% inhibition of hydrolysis of acetyl-GPLL-7-amido-4-methylcoumarin, 89% inhibition of hydrolysis of acetyl-Ala-Pro-norleucine-Leu-Leu-7-amido-4-methylcoumarin, 24% inhibition of hydrolysis of succinyl-LLVY-7-amido-4-methylcoumarin, no inhibition of hydrolysis of tert-butyloxycarbonyl-LRR-7-amino-4-methylcoumarin) [Wojcikiewicz 2003]; AEBSF (25% inhibition of hydrolysis of acetyl-norleucine-Leu-Pro-norleucine-Leu-Asp-7-amino-4-methylcoumarin, 22% inhibition of hydrolysis of acetyl-norleucine-GPLD-7-amido-4-methylcoumarin, 19% inhibition of hydrolysis of acetyl-GPLL-7-amido-4-methylcoumarin, 21% inhibition of hydrolysis of acetyl-Ala-Pro-norleucine-Leu-Leu-7-amido-4-methylcoumarin, 26% inhibition of hydrolysis of succinyl-LLVY-7-amido-4-methylcoumarin, 98% inhibition of hydrolysis of tert-butyloxycarbonyl-LRR-7-amino-4-methylcoumarin) [Wojcikiewicz 2003]; benzyloxycarbonyl-Pro-norleucine-Leu-Asp-aldehyde (99% inhibition of hydrolysis of acetyl-norleucine-Leu-Pro-norleucine-Leu-Asp-7-amino-4-methylcoumarin, complete inhibition of hydrolysis of acetyl-norleucine-GPLD-7-amido-4-methylcoumarin, 95% inhibition of hydrolysis of acetyl-GPLL-7-amido-4-methylcoumarin, 91% inhibition of hydrolysis of acetyl-Ala-Pro-norleucine-Leu-Leu-7-amido-4-methylcoumarin, 12% inhibition of hydrolysis of succinyl-LLVY-7-amido-4-methylcoumarin, no inhibition of hydrolysis of tert-butyloxycarbonyl-LRR-7-amido-4-methylcoumarin) [Wojcikiewicz 2003]; although inhibitors of the caspase-like sites allosterically inhibit the chymotrypsin-like activity, inhibitors of the caspase-like sites allosterically inhibit the chymotrypsin-like activity. When caspase-like sites are occupied by the uncleaved propeptide or inhibitor, their substrates still inhibit the chymotrypsin like activity [Wojcikiewicz 2003]; dibromo[(dimethylamino)methanedithiolato(2-)-kappa2S1,S1]aurate(3-) (proteasome inhibition and apoptosis induction are completely blocked by addition of dithiothreitol or N-acetyl-L-cysteine, showing that process of oxidation is required for proteasome inhibition) [Milacic 2006]; KAuBr4 [Milacic 2006]; gold(I)- and gold(III)-compound-mediated proteasome inhibition and cell death induction are completely reversed by the addition of reducing agents, e.g. dithiothreitol or N-acetyl-L-cysteine [Zhang 2010]
Inhibitors (-) in Oryctolagus cuniculus: [Au(ESDT)]2 (i.e. AUL15, a gold(I)-dithiocarbamato species, inhibits the chymotrypsin-like activity of purified 20S proteasome) [Zhang 2010]; [AuBr2(ESDT)] (i.e. AUL12, a gold(III)-dithiocarbamato species, inhibits the chymotrypsin-like activity of purified 20S proteasome) [Zhang 2010]
IC50 in Oryctolagus cuniculus: 0.0074 mM for dibromo[(dimethylamino)methanedithiolato(2-)-kappa2S1,S1]aurate(3-) (inhibition of the chymotrypsin-like activity of the 20S proteasome) [Milacic 2006]; 0.0347 mM for KAuBr4 [Milacic 2006]
Source tissue in Oryctolagus cuniculus: reticulocyte [Hilt 1994]; muscle [Wojcikiewicz 2003]; commercial preparation (purified 20S proteasome) [Zhang 2010]
pH optimum in Oryctolagus cuniculus: 7.5 (assay at) [Zhang 2010]
Temperature optimum in Oryctolagus cuniculus: 37 °C (assay at) [Zhang 2010]
Cloning in Oryctolagus cuniculus: expressed in MDA-MB-231 breast cancer cells [Milacic 2006]
Names used in Oryctolagus cuniculus: 26S proteasome [Wojcikiewicz 2003, Milacic 2006]; 20S proteasome [Milacic 2006, Zhang 2010]

Protein in Patiria pectinifera: studied in [Tanaka 2000]
Natural substrates and products in Patiria pectinifera: the chymotrypsin-like and trypsin-like activities, but not the peptidylglutamyl peptide hydrolyzing activity plays a key role in oocyte maturation [Tanaka 2000]
Substrates and products in Patiria pectinifera: benzyloxycarbonyl-Leu-Leu-Glu-7-amido-4-methylcoumarin + H2O -> ? (11% of the activity with succinyl-Leu-Leu-Val-Tyr-7-amido-4-methylcoumarin) [Tanaka 2000]; benzyloxycarbonyl-Leu-Leu-Leu-7-amido-4-methylcoumarin + H2O -> ? (36% of the activity with succinyl-Leu-Leu-Val-Tyr-7-amido-4-methylcoumarin) [Tanaka 2000]; succinyl-Leu-Leu-Val-Tyr-7-amido-4-methylcoumarin + H2O -> ? [Tanaka 2000]; tert-butyloxycarbonyl-Phe-Ser-Arg-7-amido-4-methylcoumarin + H2O -> ? (65% of the activity with succinyl-Leu-Leu-Val-Tyr-7-amido-4-methylcoumarin) [Tanaka 2000]
Inhibitors (-) in Patiria pectinifera: acetyl-Leu-Leu-Arg (IC50: 0.85 mM for chymotrypsin-like activity, 0.0056 mM for trypsin-like activity) [Tanaka 2000]; benzyloxycarbonyl-Leu-Gly-Arg (IC50: 0.11 mM for chymotrypsin-like activity, 0.0066 mM for trypsin-like activity) [Tanaka 2000]; benzyloxycarbonyl-Leu-Leu (0.1 mM, 84% inhibition of hydrolysis of succinyl-Leu-leu-Val-Tyr-7-amido-4-methylcoumarin, 43% inhibition of hydrolysis of tert-butyloxycarbonyl-Phe-Ser-Arg-7-amido-4-methylcoumarin, 20% inhibition of hydrolysis of benzyloxycarbonyl-Leu-Leu-Leu-7-amido-4-methylcoumarin, 86% inhibition of hydrolysis of benzyloxycarbonyl-Leu-Leu-Glu-7-amido-4-methylcoumarin) [Tanaka 2000]; Benzyloxycarbonyl-Leu-Leu-Arg (IC50: 0.056 mM for chymotrypsin-like activity, 0.0014 mM for trypsin-like activity) [Tanaka 2000]; benzyloxycarbonyl-Leu-Ser-Arg (IC50: 0.017 mM for chymotrypsin-like activity, 0.0017 mM for trypsin-like activity) [Tanaka 2000]; benzyloxycarbonyl-Leu-Thr-Arg (IC50: 0.065 mM for chymotrypsin-like activity, 0.0021 mM for trypsin-like activity) [Tanaka 2000]; benzyloxycarbonyl-Phe-Ser-Arg (IC50: 0.0089 mM for chymotrypsin-like activity, 0.002 mM for trypsin-like activity) [Tanaka 2000]; chymostatin (0.1 mM, 93% inhibition of hydrolysis of succinyl-Leu-leu-Val-Tyr-7-amido-4-methylcoumarin, 94% inhibition of hydrolysis of tert-butyloxycarbonyl-Phe-Ser-Arg-7-amido-4-methylcoumarin, no inhibition of hydrolysis of benzyloxycarbonyl-Leu-Leu-Leu-7-amido-4-methylcoumarin, 93% inhibition of hydrolysis of benzyloxycarbonyl-Leu-Leu-Glu-7-amido-4-methylcoumarin) [Tanaka 2000]; E-64-d (0.1 mM, 30% inhibition of hydrolysis of succinyl-Leu-leu-Val-Tyr-7-amido-4-methylcoumarin, no inhibition of hydrolysis of tert-butyloxycarbonyl-Phe-Ser-Arg-7-amido-4-methylcoumarin, benzyloxycarbonyl-Leu-Leu-Leu-7-amido-4-methylcoumarin, benzyloxycarbonyl-Leu-Leu-Glu-7-amido-4-methylcoumarin) [Tanaka 2000]; MG115 (0.1 mM, 99% inhibition of hydrolysis of succinyl-Leu-Leu-Val-Tyr-7-amido-4-methylcoumarin, 80% inhibition of hydrolysis of tert-butyloxycarbonyl-Phe-Ser-Arg-7-amido-4-methylcoumarin, 61% inhibition of hydrolysis of benzyloxycarbonyl-Leu-Leu-Leu-7-amido-4-methylcoumarin, complete inhibition of hydrolysis of benzyloxycarbonyl-Leu-Leu-Glu-7-amido-4-methylcoumarin) [Tanaka 2000]; MG132 (0.1 mM, 98% inhibition of hydrolysis of succinyl-Leu-leu-Val-Tyr-7-amido-4-methylcoumarin, 13% inhibition of hydrolysis of tert-butyloxycarbonyl-Phe-Ser-Arg-7-amido-4-methylcoumarin, 82% inhibition of hydrolysis of benzyloxycarbonyl-Leu-Leu-Leu-7-amido-4-methylcoumarin, complete inhibition of hydrolysis of benzyloxycarbonyl-Leu-Leu-Glu-7-amido-4-methylcoumarin) [Tanaka 2000]
Inhibitors (-) in Patiria pectinifera: PSI (0.1 mM, 93% inhibition of hydrolysis of succinyl-Leu-leu-Val-Tyr-7-amido-4-methylcoumarin, no inhibition of hydrolysis of tert-butyloxycarbonyl-Phe-Ser-Arg-7-amido-4-methylcoumarin and benzyloxycarbonyl-Leu-Leu-Leu-7-amido-4-methylcoumarin, complete inhibition of hydrolysis of benzyloxycarbonyl-Leu-Leu-Glu-7-amido-4-methylcoumarin) [Tanaka 2000]
IC50 in Patiria pectinifera: 0.0089 mM for benzyloxycarbonyl-Phe-Ser-Arg (IC50: 0.0089 mM for chymotrypsin-like activity, 0.002 mM for trypsin-like activity) [Tanaka 2000]; 0.017 mM for benzyloxycarbonyl-Leu-Ser-Arg (IC50: 0.017 mM for chymotrypsin-like activity, 0.0017 mM for trypsin-like activity) [Tanaka 2000]; 0.056 mM for Benzyloxycarbonyl-Leu-Leu-Arg (IC50: 0.056 mM for chymotrypsin-like activity, 0.0014 mM for trypsin-like activity) [Tanaka 2000]; 0.065 mM for benzyloxycarbonyl-Leu-Thr-Arg (IC50: 0.065 mM for chymotrypsin-like activity, 0.0021 mM for trypsin-like activity) [Tanaka 2000]; 0.11 mM for benzyloxycarbonyl-Leu-Gly-Arg (IC50: 0.11 mM for chymotrypsin-like activity, 0.0066 mM for trypsin-like activity) [Tanaka 2000]; 0.85 mM for acetyl-Leu-Leu-Arg (IC50: 0.85 mM for chymotrypsin-like activity, 0.0056 mM for trypsin-like activity) [Tanaka 2000]
KM in Patiria pectinifera: 0.048 mM for benzyloxycarbonyl-Leu-Leu-Leu-7-amido-4-methylcoumarin [Tanaka 2000]; 0.089 mM for succinyl-Leu-Leu-Val-Tyr-7-amido-4-methylcoumarin [Tanaka 2000]; 0.2 mM for tert-butyloxycarbonyl-Phe-Ser-Arg-7-amido-4-methylcoumarin [Tanaka 2000]
Source tissue in Patiria pectinifera: oocyte [Tanaka 2000]
Molecular weight in Patiria pectinifera: 700000 Da (gel filtration) [Tanaka 2000]
Names used in Patiria pectinifera: 20S proteasome [Tanaka 2000]

References:
[Goldberg 1995a] Goldberg, A.L. Functions of the proteasome: The lysis at the end of the tunnel (1995), Science, 268, 522.
[Peters 1994] Peters, J.M. Proteasomes: Protein degradation machines of the cell (1994), Trends Biochem. Sci., 19, 377-382.
[Maupin-Furlow 1998] Maupin-Furlow, J.A.; Aldrich, H.C.; Ferry, J.G. Biochemical characterization of the 20S proteasome from the methanoarchaeon Methanosarcina thermophila (1998), J. Bacteriol., 180, 1480-1487.
[Zwickl 1992a] Zwickl, P.; Grziwa, A.; Puehler, G.; Dahlmann, B.; Lottspeich, F.; Baumeister, W. Primary structure of the Thermoplasma proteasome and its implications for the structure, function, and evolution of the multicatalytic proteinase (1992), Biochemistry, 31, 964-972.
[Dahlmann 1992] Dahlmann, B.; Kuehn, L.; Grziwa, A.; Zwickl, P.; Baumeister, W. Biochemical properties of the proteasome from Thermoplasma acidophilum (1992), Eur. J. Biochem., 208, 789-797.
[Goldberg 1995b] Goldberg, A.L.; Stein, R.; Adams, J. New insights into proteasome function: From archaebacteria to drug development (1995), Chem. Biol., 2, 503-508.
[Iqbal 1995] Iqbal, M.; Chatterjee, S.; Kauer, J.C.; Das, M.; Messina, P.; Freed, B.; Biazzo, W.; Siman, R. Potent inhibitors of proteasome (1995), J. Med. Chem., 38, 2276-2277.
[Stock 1996] Stock, D.; Nederlof, P.M.; Seemueller, E.; Baumeister, W.; Huber, R.; Loewe, J. Proteasome: From structure to function (1996), Curr. Opin. Biotechnol., 7, 376-385.
[Hilt 1994] Hilt, W.; Heinemeyer, W.; Wolf, D.H. Studies on the yeast proteasome uncover its basic structural features and multiple in vivo functions (1994), Enzyme Protein, 47, 189-201.
[Dahlmann 1989] Dahlmann, B.; Kopp, F.; Kuehn, L.; Niedel, B.; Pfeifer, G.; Hegerl, R.; Baumeister, W. The multicatalytic proteinase (prosome) is ubiquitous from eukaryotes to archaebacteria (1989), FEBS Lett., 251, 125-131.
[Kwak 1991] Kwak, S.; Masaki, T.; Ishiura, S.; Sugita, H. Multicatalytic proteinase is present in lewy bodies and neurofibrillary tangles in diffuse lewy body disease brains (1991), Neurosci. Lett., 128, 21-24.
[Rivett 1993] Rivett, J. Proteasomes: Multicatalytic proteinase complexes (1993), Biochem. J., 291, 1-10.
[Coux 1996] Coux, O.; Tanaka, K.; Goldberg, A.L. Structure and functions of the 20S and 26S proteasomes (1996), Annu. Rev. Biochem., 65, 801-847.
[Gerards 1998] Gerards, W.L.H.; de Jong, W.W.; Boelens, W.; Bloemendal, H. Structure and assembly of the 20S proteasome (1998), Cell. Mol. Life Sci., 54, 253-262.
[Tanaka 2000] Tanaka, E.; Takagi Sawada, M.; Sawada, H. Enzymatic properties of the proteasome purified from starfish oocytes and its catalytic subunits involved in oocyte maturation (2000), Comp. Biochem. Physiol. C, 125C, 215-223.
[Wojcikiewicz 2003] Wojcikiewicz, R.J.H.; Xu, Q.; Webster, J.M.; Alzayady, K.; Gao, C. Ubiquitination and proteasomal degrdn. of endogenous and exogenous inositol 1,4,5-trisphosphate receptors in aT3-1 anterior pituitary cells (2003), J. Biol. Chem., 278, 940-947.
[Hölzl 2000] Hölzl, H.; Kapelari, B.; Kellermann, J.; Seemuller, E.; Sümegi, M.; Udvardy, A.; Medalia, O.; Sperling, J.; Müller, S.A.; Engel, A.; Baumeister, W. The regulatory complex of Drosophila melanogaster 26S proteasomes: subunit composition and localization of a deubiquitylating enzyme (2000), J. Cell Biol., 150, 119-129.
[Groll 2004] Groll, M.; Huber, R. Inhibitors of the eukaryotic 20S proteasome core particle: a structural approach (2004), Biochim. Biophys. Acta, 1695, 33-44.
[Adam 2004] Adam, G.; Gausz, J.; Noselli, S.; Kurucz, E.; Ando, I.; Udvardy, A. Tissue- and developmental stage-specific changes in the subcellular localization of the 26S proteasome in the ovary of Drosophila melanogaster (2004), Gene Expr. Patterns, 4, 329-333.
[Yang 2004] Yang, P.; Fu, H.; Walker, J.; Papa, C.M.; Smalle, J.; Ju, Y.; Vierstra, R.D. Purification of the Arabidopsis 26 S proteasome: biochemical and molecular analyses revealed the presence of multiple isoforms (2004), J. Biol. Chem., 279, 6401-6413.
[Mueller 2006] Mueller, D.; Nagel, A.C.; Maier, D.; Preiss, A. A molecular link A molecular link between Hairless and Pros26.4, a member of the AAA-ATPase subunits of the proteasome 19S regulatory particle in Drosophila (2006), J. Cell Sci., 119, 250-258.
[Huang 2006] Huang, W.; Pi, L.; Liang, W.; Xu, B.; Wang, H.; Cai, R.; Huang, H. The proteolytic function of the Arabidopsis 26S proteasome is required for specifying leaf adaxial identity (2006), Plant Cell, 18, 2479-2492.
[Milacic 2006] Milacic, V.; Chen, D.; Ronconi, L.; Landis-Piwowar, K.R.; Fregona, D.; Dou, Q.P. A novel anticancer gold(III) dithiocarbamate compound inhibits the activity of a purified 20S proteasome and 26S proteasome in human breast cancer cell cultures and xenografts (2006), Cancer Res., 66, 10478-10486.
[Joo 2008] Joo, S.; Liu, Y.; Lueth, A.; Zhang, S. MAPK phosphorylation-induced stabilization of ACS6 protein is mediated by the non-catalytic C-terminal domain, which also contains the cis-determinant for rapid degradation by the 26S proteasome pathway (2008), Plant J., 54, 129-140.
[Zhang 2010] Zhang, X.; Frezza, M.; Milacic, V.; Ronconi, L.; Fan, Y.; Bi, C.; Fregona, D.; Dou, Q.P. Inhibition of tumor proteasome activity by gold-dithiocarbamato complexes via both redox-dependent and -independent processes (2010), J. Cell. Biochem., 109, 162-172.
[Kim 2011] Kim, H.M.; Yu, Y.; Cheng, Y. Structure characterization of the 26S proteasome (2011), Biochim. Biophys. Acta, 1809, 67-79.
[Book 2010] Book, A.J.; Gladman, N.P.; Lee, S.S.; Scalf, M.; Smith, L.M.; Vierstra, R.D. Affinity purification of the Arabidopsis 26 S proteasome reveals a diverse array of plant proteolytic complexes (2010), J. Biol. Chem., 285, 25554-25569.
[Campbell 2015] Campbell, M.; Veesler, D.; Cheng, A.; Potter, C.; Carragher, B. 2.8 A resolution reconstruction of the Thermoplasma acidophilum 20 S proteasome using cryo-electron microscopy (2015), eLife, 2015, 1-22.
[Ma 2015] Ma, X.; Loo, J.A.; Wysocki, V.H. Surface induced dissociation yields substructure of Methanosarcina thermophila 20S proteasome complexes (2015), Int. J. Mass Spectrom., 377, 201-204.
[Yu 2015] Yu, D.; Yu, F.; Du, C.; Li, X.; Zhao, X.; Liu, X. RPN1a, a subunit of the 26S proteasome, controls trichome development in Arabidopsis (2015), Plant Physiol. Biochem., 88, 82-88.
[Zwickl 1992b] Zwickl, P.; Grziwa, A.; Piihler, G.; Lottspeich, F.; Baumeister, W.; Dahlmann, B. Primary structure of the Thermoplasma proteasome and its implications for the structure, function, and evolution of the multicatalytic proteinase (1992), Biochemistry, 31, 964-972 .